# Deacylation: reactions of human microbiome metabolites

Source: MiMeDB, the Microbial Metabolites Database

## Reactions (main precursor => main product)
CL(10:0/14:1(9Z)/22:1(11Z)/24:0) => 2-MLCL(10:0/0:0/22:1(11Z)/24:0); enzyme: Cardiolipin-specific deacylase 1, mitochondrial; found in 2 microbes, among them Saccharomyces cerevisiae, Schizosaccharomyces pombe; source RHEA
CL(10:0/14:1(9Z)/22:1(11Z)/24:1(11Z)) => 2-MLCL(10:0/0:0/22:1(11Z)/24:1(11Z)); enzyme: Cardiolipin-specific deacylase 1, mitochondrial; found in 2 microbes, among them Saccharomyces cerevisiae, Schizosaccharomyces pombe; source RHEA
CL(10:0/14:1(9Z)/22:1(11Z)/24:1(9Z)) => 2-MLCL(10:0/0:0/22:1(11Z)/24:1(9Z)); enzyme: Cardiolipin-specific deacylase 1, mitochondrial; found in 2 microbes, among them Saccharomyces cerevisiae, Schizosaccharomyces pombe; source RHEA
CL(10:0/14:1(9Z)/22:1(11Z)/26:0) => 2-MLCL(10:0/0:0/22:1(11Z)/26:0); enzyme: Cardiolipin-specific deacylase 1, mitochondrial; found in 2 microbes, among them Saccharomyces cerevisiae, Schizosaccharomyces pombe; source RHEA
CL(10:0/14:1(9Z)/22:1(11Z)/26:1(11Z)) => 2-MLCL(10:0/0:0/22:1(11Z)/26:1(11Z)); enzyme: Cardiolipin-specific deacylase 1, mitochondrial; found in 2 microbes, among them Saccharomyces cerevisiae, Schizosaccharomyces pombe; source RHEA
CL(10:0/14:1(9Z)/22:1(9Z)/22:1(11Z)) => 2-MLCL(22:1(9Z)/22:1(11Z)/10:0/0:0); enzyme: Cardiolipin-specific deacylase 1, mitochondrial; found in 2 microbes, among them Saccharomyces cerevisiae, Schizosaccharomyces pombe; source RHEA
CL(10:0/14:1(9Z)/22:1(9Z)/22:1(9Z)) => 2-MLCL(22:1(9Z)/22:1(9Z)/10:0/0:0); enzyme: Cardiolipin-specific deacylase 1, mitochondrial; found in 2 microbes, among them Saccharomyces cerevisiae, Schizosaccharomyces pombe; source RHEA
CL(10:0/14:1(9Z)/22:1(9Z)/24:0) => 2-MLCL(10:0/0:0/22:1(9Z)/24:0); enzyme: Cardiolipin-specific deacylase 1, mitochondrial; found in 2 microbes, among them Saccharomyces cerevisiae, Schizosaccharomyces pombe; source RHEA
CL(10:0/14:1(9Z)/22:1(9Z)/24:1(11Z)) => 2-MLCL(10:0/0:0/22:1(9Z)/24:1(11Z)); enzyme: Cardiolipin-specific deacylase 1, mitochondrial; found in 2 microbes, among them Saccharomyces cerevisiae, Schizosaccharomyces pombe; source RHEA
CL(10:0/14:1(9Z)/22:1(9Z)/24:1(9Z)) => 2-MLCL(10:0/0:0/22:1(9Z)/24:1(9Z)); enzyme: Cardiolipin-specific deacylase 1, mitochondrial; found in 2 microbes, among them Saccharomyces cerevisiae, Schizosaccharomyces pombe; source RHEA
CL(10:0/14:1(9Z)/22:1(9Z)/26:0) => 2-MLCL(10:0/0:0/22:1(9Z)/26:0); enzyme: Cardiolipin-specific deacylase 1, mitochondrial; found in 2 microbes, among them Saccharomyces cerevisiae, Schizosaccharomyces pombe; source RHEA
CL(10:0/14:1(9Z)/22:1(9Z)/26:1(11Z)) => 2-MLCL(10:0/0:0/22:1(9Z)/26:1(11Z)); enzyme: Cardiolipin-specific deacylase 1, mitochondrial; found in 2 microbes, among them Saccharomyces cerevisiae, Schizosaccharomyces pombe; source RHEA
CL(10:0/14:1(9Z)/23:1(11Z)/23:1(11Z)) => 2-MLCL(23:1(11Z)/23:1(11Z)/10:0/0:0); enzyme: Cardiolipin-specific deacylase 1, mitochondrial; found in 2 microbes, among them Saccharomyces cerevisiae, Schizosaccharomyces pombe; source RHEA
CL(10:0/14:1(9Z)/23:1(11Z)/23:1(9Z)) => 2-MLCL(23:1(11Z)/23:1(9Z)/10:0/0:0); enzyme: Cardiolipin-specific deacylase 1, mitochondrial; found in 2 microbes, among them Saccharomyces cerevisiae, Schizosaccharomyces pombe; source RHEA
CL(10:0/14:1(9Z)/23:1(11Z)/25:0) => 2-MLCL(10:0/0:0/23:1(11Z)/25:0); enzyme: Cardiolipin-specific deacylase 1, mitochondrial; found in 2 microbes, among them Saccharomyces cerevisiae, Schizosaccharomyces pombe; source RHEA
CL(10:0/14:1(9Z)/23:1(11Z)/25:1(11Z)) => 2-MLCL(10:0/0:0/23:1(11Z)/25:1(11Z)); enzyme: Cardiolipin-specific deacylase 1, mitochondrial; found in 2 microbes, among them Saccharomyces cerevisiae, Schizosaccharomyces pombe; source RHEA
CL(10:0/14:1(9Z)/23:1(11Z)/25:1(9Z)) => 2-MLCL(10:0/0:0/23:1(11Z)/25:1(9Z)); enzyme: Cardiolipin-specific deacylase 1, mitochondrial; found in 2 microbes, among them Saccharomyces cerevisiae, Schizosaccharomyces pombe; source RHEA
CL(10:0/14:1(9Z)/23:1(9Z)/23:1(11Z)) => 2-MLCL(23:1(9Z)/23:1(11Z)/10:0/0:0); enzyme: Cardiolipin-specific deacylase 1, mitochondrial; found in 2 microbes, among them Saccharomyces cerevisiae, Schizosaccharomyces pombe; source RHEA
CL(10:0/14:1(9Z)/23:1(9Z)/23:1(9Z)) => 2-MLCL(23:1(9Z)/23:1(9Z)/10:0/0:0); enzyme: Cardiolipin-specific deacylase 1, mitochondrial; found in 2 microbes, among them Saccharomyces cerevisiae, Schizosaccharomyces pombe; source RHEA
CL(10:0/14:1(9Z)/23:1(9Z)/25:0) => 2-MLCL(10:0/0:0/23:1(9Z)/25:0); enzyme: Cardiolipin-specific deacylase 1, mitochondrial; found in 2 microbes, among them Saccharomyces cerevisiae, Schizosaccharomyces pombe; source RHEA
CL(10:0/14:1(9Z)/23:1(9Z)/25:1(11Z)) => 2-MLCL(10:0/0:0/23:1(9Z)/25:1(11Z)); enzyme: Cardiolipin-specific deacylase 1, mitochondrial; found in 2 microbes, among them Saccharomyces cerevisiae, Schizosaccharomyces pombe; source RHEA
CL(10:0/14:1(9Z)/23:1(9Z)/25:1(9Z)) => 2-MLCL(10:0/0:0/23:1(9Z)/25:1(9Z)); enzyme: Cardiolipin-specific deacylase 1, mitochondrial; found in 2 microbes, among them Saccharomyces cerevisiae, Schizosaccharomyces pombe; source RHEA
CL(10:0/14:1(9Z)/24:0/24:0) => 2-MLCL(24:0/24:0/10:0/0:0); enzyme: Cardiolipin-specific deacylase 1, mitochondrial; found in 2 microbes, among them Saccharomyces cerevisiae, Schizosaccharomyces pombe; source RHEA
CL(10:0/14:1(9Z)/24:1(11Z)/24:0) => 2-MLCL(10:0/0:0/24:1(11Z)/24:0); enzyme: Cardiolipin-specific deacylase 1, mitochondrial; found in 2 microbes, among them Saccharomyces cerevisiae, Schizosaccharomyces pombe; source RHEA
CL(10:0/14:1(9Z)/24:1(11Z)/24:1(11Z)) => 2-MLCL(24:1(11Z)/24:1(11Z)/10:0/0:0); enzyme: Cardiolipin-specific deacylase 1, mitochondrial; found in 2 microbes, among them Saccharomyces cerevisiae, Schizosaccharomyces pombe; source RHEA
CL(10:0/14:1(9Z)/24:1(11Z)/24:1(9Z)) => 2-MLCL(24:1(11Z)/24:1(9Z)/10:0/0:0); enzyme: Cardiolipin-specific deacylase 1, mitochondrial; found in 2 microbes, among them Saccharomyces cerevisiae, Schizosaccharomyces pombe; source RHEA
CL(10:0/14:1(9Z)/24:1(9Z)/24:0) => 2-MLCL(10:0/0:0/24:1(9Z)/24:0); enzyme: Cardiolipin-specific deacylase 1, mitochondrial; found in 2 microbes, among them Saccharomyces cerevisiae, Schizosaccharomyces pombe; source RHEA
CL(10:0/14:1(9Z)/24:1(9Z)/24:1(11Z)) => 2-MLCL(24:1(9Z)/24:1(11Z)/10:0/0:0); enzyme: Cardiolipin-specific deacylase 1, mitochondrial; found in 2 microbes, among them Saccharomyces cerevisiae, Schizosaccharomyces pombe; source RHEA
CL(10:0/14:1(9Z)/24:1(9Z)/24:1(9Z)) => 2-MLCL(24:1(9Z)/24:1(9Z)/10:0/0:0); enzyme: Cardiolipin-specific deacylase 1, mitochondrial; found in 2 microbes, among them Saccharomyces cerevisiae, Schizosaccharomyces pombe; source RHEA
CL(10:0/15:0/10:0/15:0) => 2-MLCL(10:0/0:0/10:0/15:0); enzyme: Cardiolipin-specific deacylase 1, mitochondrial; found in 2 microbes, among them Saccharomyces cerevisiae, Schizosaccharomyces pombe; source RHEA
CL(10:0/15:0/15:0/18:0) => 2-MLCL(10:0/0:0/15:0/18:0); enzyme: Cardiolipin-specific deacylase 1, mitochondrial; found in 2 microbes, among them Saccharomyces cerevisiae, Schizosaccharomyces pombe; source RHEA
CL(10:0/15:0/15:0/20:0) => 2-MLCL(10:0/0:0/15:0/20:0); enzyme: Cardiolipin-specific deacylase 1, mitochondrial; found in 2 microbes, among them Saccharomyces cerevisiae, Schizosaccharomyces pombe; source RHEA
CL(10:0/15:0/15:0/20:1(11Z)) => 2-MLCL(10:0/0:0/15:0/20:1(11Z)); enzyme: Cardiolipin-specific deacylase 1, mitochondrial; found in 2 microbes, among them Saccharomyces cerevisiae, Schizosaccharomyces pombe; source RHEA
CL(10:0/15:0/15:0/20:1(13Z)) => 2-MLCL(10:0/0:0/15:0/20:1(13Z)); enzyme: Cardiolipin-specific deacylase 1, mitochondrial; found in 2 microbes, among them Saccharomyces cerevisiae, Schizosaccharomyces pombe; source RHEA
CL(10:0/15:0/15:0/22:0) => 2-MLCL(10:0/0:0/15:0/22:0); enzyme: Cardiolipin-specific deacylase 1, mitochondrial; found in 2 microbes, among them Saccharomyces cerevisiae, Schizosaccharomyces pombe; source RHEA
CL(10:0/15:0/15:0/22:1(11Z)) => 2-MLCL(10:0/0:0/15:0/22:1(11Z)); enzyme: Cardiolipin-specific deacylase 1, mitochondrial; found in 2 microbes, among them Saccharomyces cerevisiae, Schizosaccharomyces pombe; source RHEA
CL(10:0/15:0/15:0/22:1(9Z)) => 2-MLCL(10:0/0:0/15:0/22:1(9Z)); enzyme: Cardiolipin-specific deacylase 1, mitochondrial; found in 2 microbes, among them Saccharomyces cerevisiae, Schizosaccharomyces pombe; source RHEA
CL(10:0/15:0/15:0/24:0) => 2-MLCL(10:0/0:0/15:0/24:0); enzyme: Cardiolipin-specific deacylase 1, mitochondrial; found in 2 microbes, among them Saccharomyces cerevisiae, Schizosaccharomyces pombe; source RHEA
CL(10:0/15:0/15:0/24:1(11Z)) => 2-MLCL(10:0/0:0/15:0/24:1(11Z)); enzyme: Cardiolipin-specific deacylase 1, mitochondrial; found in 2 microbes, among them Saccharomyces cerevisiae, Schizosaccharomyces pombe; source RHEA
CL(10:0/15:0/15:0/24:1(9Z)) => 2-MLCL(10:0/0:0/15:0/24:1(9Z)); enzyme: Cardiolipin-specific deacylase 1, mitochondrial; found in 2 microbes, among them Saccharomyces cerevisiae, Schizosaccharomyces pombe; source RHEA
CL(10:0/15:0/15:0/26:0) => 2-MLCL(10:0/0:0/15:0/26:0); enzyme: Cardiolipin-specific deacylase 1, mitochondrial; found in 2 microbes, among them Saccharomyces cerevisiae, Schizosaccharomyces pombe; source RHEA
CL(10:0/15:0/15:0/26:1(11Z)) => 2-MLCL(10:0/0:0/15:0/26:1(11Z)); enzyme: Cardiolipin-specific deacylase 1, mitochondrial; found in 2 microbes, among them Saccharomyces cerevisiae, Schizosaccharomyces pombe; source RHEA
CL(10:0/15:0/15:0/28:0) => 2-MLCL(10:0/0:0/15:0/28:0); enzyme: Cardiolipin-specific deacylase 1, mitochondrial; found in 2 microbes, among them Saccharomyces cerevisiae, Schizosaccharomyces pombe; source RHEA
CL(10:0/15:0/15:0/28:1(11Z)) => 2-MLCL(10:0/0:0/15:0/28:1(11Z)); enzyme: Cardiolipin-specific deacylase 1, mitochondrial; found in 2 microbes, among them Saccharomyces cerevisiae, Schizosaccharomyces pombe; source RHEA
CL(10:0/15:0/15:0/30:0) => 2-MLCL(10:0/0:0/15:0/30:0); enzyme: Cardiolipin-specific deacylase 1, mitochondrial; found in 2 microbes, among them Saccharomyces cerevisiae, Schizosaccharomyces pombe; source RHEA
CL(10:0/15:0/15:1(11Z)/20:0) => 2-MLCL(10:0/0:0/15:1(11Z)/20:0); enzyme: Cardiolipin-specific deacylase 1, mitochondrial; found in 2 microbes, among them Saccharomyces cerevisiae, Schizosaccharomyces pombe; source RHEA
CL(10:0/15:0/15:1(11Z)/20:1(11Z)) => 2-MLCL(10:0/0:0/15:1(11Z)/20:1(11Z)); enzyme: Cardiolipin-specific deacylase 1, mitochondrial; found in 2 microbes, among them Saccharomyces cerevisiae, Schizosaccharomyces pombe; source RHEA
CL(10:0/15:0/15:1(11Z)/20:1(13Z)) => 2-MLCL(10:0/0:0/15:1(11Z)/20:1(13Z)); enzyme: Cardiolipin-specific deacylase 1, mitochondrial; found in 2 microbes, among them Saccharomyces cerevisiae, Schizosaccharomyces pombe; source RHEA
CL(10:0/15:0/15:1(11Z)/22:0) => 2-MLCL(10:0/0:0/15:1(11Z)/22:0); enzyme: Cardiolipin-specific deacylase 1, mitochondrial; found in 2 microbes, among them Saccharomyces cerevisiae, Schizosaccharomyces pombe; source RHEA
CL(10:0/15:0/15:1(11Z)/22:1(11Z)) => 2-MLCL(10:0/0:0/15:1(11Z)/22:1(11Z)); enzyme: Cardiolipin-specific deacylase 1, mitochondrial; found in 2 microbes, among them Saccharomyces cerevisiae, Schizosaccharomyces pombe; source RHEA
CL(10:0/15:0/15:1(11Z)/22:1(9Z)) => 2-MLCL(10:0/0:0/15:1(11Z)/22:1(9Z)); enzyme: Cardiolipin-specific deacylase 1, mitochondrial; found in 2 microbes, among them Saccharomyces cerevisiae, Schizosaccharomyces pombe; source RHEA
CL(10:0/15:0/15:1(11Z)/24:0) => 2-MLCL(10:0/0:0/15:1(11Z)/24:0); enzyme: Cardiolipin-specific deacylase 1, mitochondrial; found in 2 microbes, among them Saccharomyces cerevisiae, Schizosaccharomyces pombe; source RHEA
CL(10:0/15:0/15:1(11Z)/24:1(11Z)) => 2-MLCL(10:0/0:0/15:1(11Z)/24:1(11Z)); enzyme: Cardiolipin-specific deacylase 1, mitochondrial; found in 2 microbes, among them Saccharomyces cerevisiae, Schizosaccharomyces pombe; source RHEA
CL(10:0/15:0/15:1(11Z)/24:1(9Z)) => 2-MLCL(10:0/0:0/15:1(11Z)/24:1(9Z)); enzyme: Cardiolipin-specific deacylase 1, mitochondrial; found in 2 microbes, among them Saccharomyces cerevisiae, Schizosaccharomyces pombe; source RHEA
CL(10:0/15:0/15:1(11Z)/26:0) => 2-MLCL(10:0/0:0/15:1(11Z)/26:0); enzyme: Cardiolipin-specific deacylase 1, mitochondrial; found in 2 microbes, among them Saccharomyces cerevisiae, Schizosaccharomyces pombe; source RHEA
CL(10:0/15:0/15:1(11Z)/26:1(11Z)) => 2-MLCL(10:0/0:0/15:1(11Z)/26:1(11Z)); enzyme: Cardiolipin-specific deacylase 1, mitochondrial; found in 2 microbes, among them Saccharomyces cerevisiae, Schizosaccharomyces pombe; source RHEA
CL(10:0/15:0/15:1(11Z)/28:0) => 2-MLCL(10:0/0:0/15:1(11Z)/28:0); enzyme: Cardiolipin-specific deacylase 1, mitochondrial; found in 2 microbes, among them Saccharomyces cerevisiae, Schizosaccharomyces pombe; source RHEA
CL(10:0/15:0/15:1(11Z)/28:1(11Z)) => 2-MLCL(10:0/0:0/15:1(11Z)/28:1(11Z)); enzyme: Cardiolipin-specific deacylase 1, mitochondrial; found in 2 microbes, among them Saccharomyces cerevisiae, Schizosaccharomyces pombe; source RHEA
CL(10:0/15:0/15:1(11Z)/30:0) => 2-MLCL(10:0/0:0/15:1(11Z)/30:0); enzyme: Cardiolipin-specific deacylase 1, mitochondrial; found in 2 microbes, among them Saccharomyces cerevisiae, Schizosaccharomyces pombe; source RHEA
CL(10:0/15:0/15:1(9Z)/20:0) => 2-MLCL(10:0/0:0/15:1(9Z)/20:0); enzyme: Cardiolipin-specific deacylase 1, mitochondrial; found in 2 microbes, among them Saccharomyces cerevisiae, Schizosaccharomyces pombe; source RHEA
CL(10:0/15:0/15:1(9Z)/20:1(11Z)) => 2-MLCL(10:0/0:0/15:1(9Z)/20:1(11Z)); enzyme: Cardiolipin-specific deacylase 1, mitochondrial; found in 2 microbes, among them Saccharomyces cerevisiae, Schizosaccharomyces pombe; source RHEA
CL(10:0/15:0/15:1(9Z)/20:1(13Z)) => 2-MLCL(10:0/0:0/15:1(9Z)/20:1(13Z)); enzyme: Cardiolipin-specific deacylase 1, mitochondrial; found in 2 microbes, among them Saccharomyces cerevisiae, Schizosaccharomyces pombe; source RHEA
CL(10:0/15:0/15:1(9Z)/22:0) => 2-MLCL(10:0/0:0/15:1(9Z)/22:0); enzyme: Cardiolipin-specific deacylase 1, mitochondrial; found in 2 microbes, among them Saccharomyces cerevisiae, Schizosaccharomyces pombe; source RHEA
CL(10:0/15:0/15:1(9Z)/22:1(11Z)) => 2-MLCL(10:0/0:0/15:1(9Z)/22:1(11Z)); enzyme: Cardiolipin-specific deacylase 1, mitochondrial; found in 2 microbes, among them Saccharomyces cerevisiae, Schizosaccharomyces pombe; source RHEA
CL(10:0/15:0/15:1(9Z)/22:1(9Z)) => 2-MLCL(10:0/0:0/15:1(9Z)/22:1(9Z)); enzyme: Cardiolipin-specific deacylase 1, mitochondrial; found in 2 microbes, among them Saccharomyces cerevisiae, Schizosaccharomyces pombe; source RHEA
CL(10:0/15:0/15:1(9Z)/24:0) => 2-MLCL(10:0/0:0/15:1(9Z)/24:0); enzyme: Cardiolipin-specific deacylase 1, mitochondrial; found in 2 microbes, among them Saccharomyces cerevisiae, Schizosaccharomyces pombe; source RHEA
CL(10:0/15:0/15:1(9Z)/24:1(11Z)) => 2-MLCL(10:0/0:0/15:1(9Z)/24:1(11Z)); enzyme: Cardiolipin-specific deacylase 1, mitochondrial; found in 2 microbes, among them Saccharomyces cerevisiae, Schizosaccharomyces pombe; source RHEA
CL(10:0/15:0/15:1(9Z)/24:1(9Z)) => 2-MLCL(10:0/0:0/15:1(9Z)/24:1(9Z)); enzyme: Cardiolipin-specific deacylase 1, mitochondrial; found in 2 microbes, among them Saccharomyces cerevisiae, Schizosaccharomyces pombe; source RHEA
CL(10:0/15:0/15:1(9Z)/26:0) => 2-MLCL(10:0/0:0/15:1(9Z)/26:0); enzyme: Cardiolipin-specific deacylase 1, mitochondrial; found in 2 microbes, among them Saccharomyces cerevisiae, Schizosaccharomyces pombe; source RHEA
CL(10:0/15:0/15:1(9Z)/26:1(11Z)) => 2-MLCL(10:0/0:0/15:1(9Z)/26:1(11Z)); enzyme: Cardiolipin-specific deacylase 1, mitochondrial; found in 2 microbes, among them Saccharomyces cerevisiae, Schizosaccharomyces pombe; source RHEA
CL(10:0/15:0/15:1(9Z)/28:0) => 2-MLCL(10:0/0:0/15:1(9Z)/28:0); enzyme: Cardiolipin-specific deacylase 1, mitochondrial; found in 2 microbes, among them Saccharomyces cerevisiae, Schizosaccharomyces pombe; source RHEA
CL(10:0/15:0/15:1(9Z)/28:1(11Z)) => 2-MLCL(10:0/0:0/15:1(9Z)/28:1(11Z)); enzyme: Cardiolipin-specific deacylase 1, mitochondrial; found in 2 microbes, among them Saccharomyces cerevisiae, Schizosaccharomyces pombe; source RHEA
CL(10:0/15:0/15:1(9Z)/30:0) => 2-MLCL(10:0/0:0/15:1(9Z)/30:0); enzyme: Cardiolipin-specific deacylase 1, mitochondrial; found in 2 microbes, among them Saccharomyces cerevisiae, Schizosaccharomyces pombe; source RHEA
CL(10:0/15:0/16:0/23:1(11Z)) => 2-MLCL(16:0/23:1(11Z)/10:0/0:0); enzyme: Cardiolipin-specific deacylase 1, mitochondrial; found in 2 microbes, among them Saccharomyces cerevisiae, Schizosaccharomyces pombe; source RHEA
CL(10:0/15:0/16:0/23:1(9Z)) => 2-MLCL(16:0/23:1(9Z)/10:0/0:0); enzyme: Cardiolipin-specific deacylase 1, mitochondrial; found in 2 microbes, among them Saccharomyces cerevisiae, Schizosaccharomyces pombe; source RHEA
CL(10:0/15:0/16:0/25:0) => 2-MLCL(16:0/25:0/10:0/0:0); enzyme: Cardiolipin-specific deacylase 1, mitochondrial; found in 2 microbes, among them Saccharomyces cerevisiae, Schizosaccharomyces pombe; source RHEA
CL(10:0/15:0/16:0/25:1(11Z)) => 2-MLCL(16:0/25:1(11Z)/10:0/0:0); enzyme: Cardiolipin-specific deacylase 1, mitochondrial; found in 2 microbes, among them Saccharomyces cerevisiae, Schizosaccharomyces pombe; source RHEA
CL(10:0/15:0/16:0/25:1(9Z)) => 2-MLCL(16:0/25:1(9Z)/10:0/0:0); enzyme: Cardiolipin-specific deacylase 1, mitochondrial; found in 2 microbes, among them Saccharomyces cerevisiae, Schizosaccharomyces pombe; source RHEA
CL(10:0/15:0/16:0/27:0) => 2-MLCL(16:0/27:0/10:0/0:0); enzyme: Cardiolipin-specific deacylase 1, mitochondrial; found in 2 microbes, among them Saccharomyces cerevisiae, Schizosaccharomyces pombe; source RHEA
CL(10:0/15:0/16:0/27:1(11Z)) => 2-MLCL(16:0/27:1(11Z)/10:0/0:0); enzyme: Cardiolipin-specific deacylase 1, mitochondrial; found in 2 microbes, among them Saccharomyces cerevisiae, Schizosaccharomyces pombe; source RHEA